Compound: ortho-Vanadate
KEGG compound C11627
Also called: Vanadate

Properties:
Formula: VO4
Exact mass: 114.9236
Mol weight: 114.94

Cross-references:
CAS: 14333-18-7
PubChem: 13792
ChEBI: 46442
NIKKAJI: J673.309C
